Inflammatory Tumor Microenvironment of GBM and its Therapeutic Implications
Molecular Heterogeneity and Immunosuppressive Microenvironment in Glioblastoma. Syreeta DeCordova, et al. Front Immunol. 2020;11:1402. PMC7379131, Figure 3

Inflammatory Tumor Microenvironment of GBM and its Therapeutic Implications. Illustration of the interplay of innate and adaptive immune components within the glioma microenvironment. On the side of the innate immune system, tumor-associated macrophages (TAMs), mainly comprised of microglia and peripheral monocytes, are attracted by tumor cells, which release pro-inflammatory cytokines, matrix remodelers, and growth factors to aid tumorigenesis. Myeloid-derived suppressor cells (MDSCs) are also recruited by the tumor and potently suppress anti-tumor immunity. Alternative pathway molecules factor H (FH) and FH-like protein 1 of the complement system enhance immunosuppression and prevent complement-mediated lysis of the tumor cells. The adaptive immune system, on the other hand, is largely suppressed in its function through the recruitment of regulatory T cells (Treg). These inhibit the action of cytotoxic T cells and dendritic cells, disturbing a competent anti-tumor immune response. Tumor cells also exert direct suppression of adaptive immunity through immune checkpoint expression, e.g., PD-L1 or CTLA-4. Therapeutically, this tumor-immune crosstalk can be targeted by inhibiting chemoattractants of pro-tumor immune cells, such as anti-CCL2 monoclonal antibody, by immune checkpoint inhibition, dendritic cell vaccination approaches or adoptive transfer of chimeric antigen receptor (CAR) T cells that target the glioma cells (red indicators).

Text mining of the figure suggests these Homo sapiens genes: CCL2, CXCL12, CCL22, EGF, FOXP3, MIF
